Apbb1ip (MGI:MGI:1861354)
Organism: Mus musculus
Type: Gene Ontology causal activity model

Annotated activities:
- Apbb1ip acts causally upstream of or within T cell activation via T cell receptor contact with antigen bound to MHC molecule on antigen presenting cell [direct assay: PMID 17403904]
- Apbb1ip acts causally upstream of or within positive regulation of cell adhesion [direct assay: PMID 17403904]
- Apbb1ip has protein binding; input Rap1a [physical interaction: PMID 17403904]
- Apbb1ip has protein binding; input Skap1 [physical interaction: PMID 17403904]
Other statements:
- Apbb1ip (located in cytosol) [direct assay: PMID 17403904]
- Apbb1ip (located in plasma membrane) [direct assay: PMID 17403904]
- Apbb1ip (part of T cell receptor complex) [direct assay: PMID 17403904]